Study hypothesis
P2Y12 polymorphisms and antiplatelet effects of aspirin in patients with coronary artery disease. Anneke Bierend, et al. Br J Clin Pharmacol. 2008 Apr;65(4):540-547. PMC2291388, F1

Study hypothesis. Platelet aggregation is mediated by multiple pathways. The two most important pathways are the cyclooxygenase (COX)-dependent formation of thromboxane A2 (TxA2), which binds to thromboxane receptors, and the granule secretion of ADP, which binds to ADP receptors (e.g. P2Y12). Both pathways lead to GPIIb-IIIa receptor activation resulting in stable aggregate formation. During aspirin treatment, the TxA2 mediated pathway is blocked, whereas the ADP mediated pathway is largely unaffected. In the presence of P2Y12 receptor polymorphisms (H2 haplotype and/or 34°C > T), which were recently associated with increased platelet aggregation, aspirin treatment may be ineffective due to predominance of the ADP mediated pathway
